Reaction: (E)-cinnamaldehyde (MNXM1364446) + NADP(+) (MNXM5) + CoA (MNXM727276) = (E)-cinnamoyl-CoA (MNXM1372622) + H(+) (MNXM1) + NADPH (MNXM738702)
Mass and charge balanced.
Compounds:
- (E)-cinnamaldehyde (MNXM1364446; chebi:16731), C9H8O, charge 0, SMILES O=C/C=C/C1=CC=CC=C1
- NADP(+) (MNXM5; chebi:58349), C21H25N7O17P3, charge -3, SMILES NC(=O)C1=CC=C[N+]([C@@H]2O[C@H](COP(=O)([O-])OP(=O)([O-])OC[C@H]3O[C@@H](N4C=NC5=C4N=CN=C5N)[C@H](OP(=O)([O-])[O-])[C@@H]3O)[C@@H](O)[C@H]2O)=C1
- CoA (MNXM727276; chebi:57287), C21H32N7O16P3S, charge -4, SMILES CC(C)(COP(=O)([O-])OP(=O)([O-])OC[C@H]1O[C@@H](N2C=NC3=C2N=CN=C3N)[C@H](O)[C@@H]1OP(=O)([O-])[O-])[C@@H](O)C(=O)NCCC(=O)NCCS
- (E)-cinnamoyl-CoA (MNXM1372622; chebi:57252), C30H38N7O17P3S, charge -4, SMILES CC(C)(COP(=O)([O-])OP(=O)([O-])OC[C@H]1O[C@@H](N2C=NC3=C2N=CN=C3N)[C@H](O)[C@@H]1OP(=O)([O-])[O-])[C@@H](O)C(=O)NCCC(=O)NCCSC(=O)/C=C/C1=CC=CC=C1
- H(+) (MNXM1; mnx:PROTON), H, charge 1, SMILES [H+]
- NADPH (MNXM738702; chebi:57783), C21H26N7O17P3, charge -4, SMILES NC(=O)C1=CN([C@@H]2O[C@H](COP(=O)([O-])OP(=O)([O-])OC[C@H]3O[C@@H](N4C=NC5=C4N=CN=C5N)[C@H](OP(=O)([O-])[O-])[C@@H]3O)[C@@H](O)[C@H]2O)C=CC1

The same reaction in each source database:
- KEGG: Cinnamaldehyde + CoA + NADP+ <=> Cinnamoyl-CoA + NADPH + H+
- MetaCyc: cinnamaldehyde + coenzyme A + NADP+ <= (E)-cinnamoyl-CoA + NADPH + H+
- Rhea: (E)-cinnamaldehyde + NADP(+) + CoA = (E)-cinnamoyl-CoA + NADPH + H(+)
- ModelSEED: NADP + CoA + Cinnamaldehyde = NADPH + H+ + Cinnamoyl-CoA

Names: cinnamaldehyde:NADP+ oxidoreductase (CoA-cinnamoylating); R02506; cinnamoyl-CoA reductase; cinnamoyl-CoA:NADPH reductase; cinnamoyl-coenzyme A reductase; feruloyl coenzyme A reductase; feruloyl-CoA reductase; ferulyl-CoA reductase; p-hydroxycinnamoyl coenzyme A reductase
EC numbers: 1.2.1.44 (cinnamoyl-CoA reductase)
Source identifiers: KEGG R02506, MetaCyc CINNAMOYL-COA-REDUCTASE-RXN, Rhea 10620, ModelSEED rxn01815
MetaNetX MNXR107551
